Equation: flavanone 7-O-beta-D-glucoside + UDP-beta-L-rhamnose = flavanone 7-O-[alpha-L-rhamnosyl-(1->2)-beta-D-glucoside] + UDP + H(+)
Left side:
- flavanone 7-O-beta-D-glucoside [7-hydroxyflavanone 7-O-β-D-glucoside]: CHEBI:27590; formula C21H22O8, charge 0; SMILES O=C1CC(c2ccccc2)Oc2cc(O[C@@H]3O[C@H](CO)[C@@H](O)[C@H](O)[C@H]3O)ccc21
- UDP-beta-L-rhamnose [UDP-β-L-rhamnose(2−)]: CHEBI:83836; formula C15H22N2O16P2, charge -2; SMILES C[C@@H]1O[C@H](OP(=O)([O-])OP(=O)([O-])OC[C@H]2O[C@@H](n3ccc(=O)[nH]c3=O)[C@H](O)[C@@H]2O)[C@H](O)[C@H](O)[C@H]1O
Right side:
- flavanone 7-O-[alpha-L-rhamnosyl-(1->2)-beta-D-glucoside] [flavanone 7-O-[α-L-rhamnosyl-(1→2)-β-D-glucoside]]: CHEBI:79985; formula C27H32O12, charge 0; SMILES C[C@@H]1O[C@@H](O[C@H]2[C@H](Oc3ccc4c(c3)OC(c3ccccc3)CC4=O)O[C@H](CO)[C@@H](O)[C@@H]2O)[C@H](O)[C@H](O)[C@H]1O
- UDP [UDP(3−)]: CHEBI:58223; formula C9H11N2O12P2, charge -3; SMILES O=c1ccn([C@@H]2O[C@H](COP(=O)([O-])OP(=O)([O-])[O-])[C@@H](O)[C@H]2O)c(=O)[nH]1
- H(+) [hydron]: CHEBI:15378; formula H, charge 1; SMILES [H+]
Reaction SMILES (left to right): O=C1CC(C2=CC=CC=C2)OC2=C1C=CC(O[C@@H]1O[C@H](CO)[C@@H](O)[C@H](O)[C@H]1O)=C2.C[C@@H]1O[C@H](OP(=O)([O-])OP(=O)([O-])OC[C@H]2O[C@@H](N3C=CC(=O)NC3=O)[C@H](O)[C@@H]2O)[C@H](O)[C@H](O)[C@H]1O>>C[C@@H]1O[C@@H](O[C@H]2[C@H](OC3=CC4=C(C=C3)C(=O)CC(C3=CC=CC=C3)O4)O[C@H](CO)[C@@H](O)[C@@H]2O)[C@H](O)[C@H](O)[C@H]1O.O=C1C=CN([C@@H]2O[C@H](COP(=O)([O-])OP(=O)([O-])[O-])[C@@H](O)[C@H]2O)C(=O)N1.[H+]
Status: approved, chemically balanced.

Enzymes curated in Swiss-Prot (1 proteins, 1 organisms):
- Citrus maxima (Pomelo) (Citrus grandis): C12RT1 (Q8GVE3; experimental; PMID:1939145)

Literature: PMID:1939145

Enzyme classification: EC 2.4.1.236, flavanone 7-O-glucoside 2''-O-beta-L-rhamnosyltransferase
Gene Ontology function: GO:0033835 flavanone 7-O-glucoside 2''-O-beta-L-rhamnosyltransferase activity
Cross-references: KEGG R07337; MetaCyc RXN-5001
Rhea entry RHEA:15473.
